4 reactions in ModelSEED biochemistry, ordered through shared intermediates.

1. S-Adenosyl-L-methionine:L-methionine S-methyltransferase (rxn00451): S-Adenosyl-L-methionine + L-Methionine <=> S-Adenosyl-homocysteine + S-Methyl-L-methionine. EC 2.1.1.12; dG'0 0.0 +/- 0.7 kcal/mol (eQuilibrator)
2. RXN-9756.c (rxn25817): H+ + S-Methyl-L-methionine => CO2 + DMSP-amine
3. RXN-9757.c (rxn25818): H2O + O2 + DMSP-amine => NH3 + H2O2 + 3-dimethylsulfoniopropionaldehyde
4. RXN-9758.c (rxn25819): H2O + NAD + 3-dimethylsulfoniopropionaldehyde => NADH + 2 H+ + DMSP. EC 1.2.1.3; dG'0 -8.2 +/- 0.4 kcal/mol (eQuilibrator)

These steps belong to the MetaCyc pathway dimethylsulfoniopropanoate biosynthesis II (Spartina).
Classes: Dimethylsulfoniopropanoate Biosynthesis; Organic Solute Biosynthesis; Metabolic Regulator Biosynthesis